Congenital Myasthenic Syndromes, Postsynaptic
Organism: Homo sapiens
Source: DisGeNet, disease

Members (22):
1. AGRN, AK9, ALG14, ALG2, CHRNA1, CHRNB1, CHRND, CHRNE, CHRNG, COL13A1, DOK7, DPAGT1, GFPT1, LRP4, MUSK, PREPL, RAPSN, SCN4A, SLC18A3, SLC5A7, SNAP25, SYT2